EC 1.13.12.18: dinoflagellate luciferase (BRENDA)
Reaction: dinoflagellate luciferin + O2 = oxidized dinoflagellate luciferin + H2O + hnu
Class: Oxidoreductases > Acting on single donors with incorporation of molecular oxygen (oxygenases) > With incorporation of one atom of oxygen (internal monooxygenases or internal mixed-function oxidases)
Synonyms: D2-LCF, D3-LCF, LCF, luciferase
MetaCyc pathways: dinoflagellate bioluminescence

Liu, L.; Im, H.; Cegielski, M.; LeMagueres, P.; Schultz, L.W.; Krause, K.L.; Hastings, J.W. Characterization and crystallization of active domains of a novel luciferase from a marine dinoflagellate (2003), Acta Crystallogr. Sect. D, 59, 761-764.
Organisms: Lingulodinium polyedra
Protein: formerly Gonyaulax polyedra
Natural substrates and products: dinoflagellate luciferin + O2 -> oxidized dinoflagellate luciferin + H2O + hv
Localisation: scintillon
Subunits: homotrimer (2 * 44000, SDS-PAGE)
Molecular weight: 44000 Da (2 * 44000, SDS-PAGE); 137000 Da (calculated from amino acid sequence)
Crystal structure: domains D2-LCF and D3-LCF, sitting drop vapor diffusion method, using 13% (w/v) PEG 10000, 0.075 M bicine pH 7.7, 25% (v/v) glycerol for domain D2-LCF and 18-20% methyl ether PEG 2000, 100 mM EPPS buffer pH 7.8-8.4 for domain D3-LCF
Cloning: domains D2-LCF and D3-LCF are expressed in Escherichia coli
Purification: domain D2-LCF and D3-LCF
Names used: D2-LCF (second luciferase domain); D3-LCF (third luciferase domain)

Lecuyer, B.; Arrio, B.; Fresneau, C.; Volfin, P. Dinoflagellate luciferases: purification of luciferases from Gonyaulax polyedra, Pyrocystis lunula, and Pyrocystis fusiformis (1979), Arch. Biochem. Biophys., 196, 371-384.
Organisms: Lingulodinium polyedra, Pyrocystis fusiformis, Pyrocystis lunula
Protein: formerly Gonyaulax polyedra [Lingulodinium polyedra]
Substrates and products: dinoflagellate luciferin + O2 -> oxidized dinoflagellate luciferin + H2O + hv [Lingulodinium polyedra, Pyrocystis lunula, Pyrocystis fusiformis]
Metals and ions: Ca2+ (increases the flash height and the total light emitted by dinoflagellate luciferase) [Lingulodinium polyedra, Pyrocystis lunula, Pyrocystis fusiformis]; Mg2+ (increases the flash height and the total light emitted by dinoflagellate luciferase) [Lingulodinium polyedra, Pyrocystis lunula, Pyrocystis fusiformis]; Mn2+ (increases the flash height and the total light emitted by dinoflagellate luciferase) [Lingulodinium polyedra, Pyrocystis lunula, Pyrocystis fusiformis]
Inhibitors (-): Ag+ [Lingulodinium polyedra, Pyrocystis fusiformis, Pyrocystis lunula]; chlorotetracycline [Lingulodinium polyedra, Pyrocystis fusiformis, Pyrocystis lunula]; Co2+ [Lingulodinium polyedra, Pyrocystis fusiformis, Pyrocystis lunula]; Cu2+ (inhibits the light emission by dinoflagellate luciferase) [Lingulodinium polyedra, Pyrocystis fusiformis, Pyrocystis lunula]; cyanide [Lingulodinium polyedra, Pyrocystis fusiformis, Pyrocystis lunula]; EDTA [Lingulodinium polyedra, Pyrocystis fusiformis, Pyrocystis lunula]; EGTA [Lingulodinium polyedra, Pyrocystis fusiformis, Pyrocystis lunula]; Fe2+ (inhibits the light emission by dinoflagellate luciferase) [Lingulodinium polyedra, Pyrocystis fusiformis, Pyrocystis lunula]; Fe3+ (inhibits the light emission by dinoflagellate luciferase) [Lingulodinium polyedra, Pyrocystis fusiformis, Pyrocystis lunula]; Hg2+ [Lingulodinium polyedra, Pyrocystis fusiformis, Pyrocystis lunula]; after a 15 min incubation at pH 8.0 and 20°C with subtilisin, trypsin, chymotrypsin, pepsin, carboxypeptidase, and leucine aminopeptidase, the flash height measured in the presence of saturating luciferin is 50% lowered and, after 1 h, the flash height is 10% of the control. Moreover, proteolysis of the extracts completely inactivates the luciferase [Lingulodinium polyedra, Pyrocystis fusiformis, Pyrocystis lunula]; Ni2+ (inhibits the light emission by dinoflagellate luciferase) [Lingulodinium polyedra, Pyrocystis fusiformis, Pyrocystis lunula]; Pb2+ [Lingulodinium polyedra, Pyrocystis fusiformis, Pyrocystis lunula]; Sodium azide [Lingulodinium polyedra, Pyrocystis fusiformis, Pyrocystis lunula]; Sr2+ [Lingulodinium polyedra, Pyrocystis fusiformis, Pyrocystis lunula]; Zn2+ (inhibits the light emission by dinoflagellate luciferase) [Lingulodinium polyedra, Pyrocystis fusiformis, Pyrocystis lunula]
Specific activity: the crude extract has a specific activity of 0.000000258 at pH 8.0 and 20°C and the purified enzyme shows a specific activity of 0.00000348 quanta/min/mg at pH 8.0 and 20°C [Lingulodinium polyedra, Pyrocystis lunula, Pyrocystis fusiformis]
Subunits: x * 40000, SDS-PAGE [Pyrocystis lunula, Pyrocystis fusiformis]; x * 30000, SDS-PAGE [Lingulodinium polyedra]
Molecular weight: 30000 Da (SDS-PAGE) [Lingulodinium polyedra]; 40000 Da (SDS-PAGE) [Pyrocystis lunula, Pyrocystis fusiformis]
pH optimum: 7 [Lingulodinium polyedra, Pyrocystis lunula, Pyrocystis fusiformis]
Temperature optimum: 20 °C (about 20°C) [Lingulodinium polyedra, Pyrocystis lunula, Pyrocystis fusiformis]
pI: 5.4 (isoelectric focusing) [Lingulodinium polyedra]; 5.7 (isoelectric focusing) [Pyrocystis lunula, Pyrocystis fusiformis]
pH stability: 6.7-8 (the crude enzyme extracts are more stable at pH 8.0 and 5°C in HEPES buffer than at pH 6.7 and 5°C) [Lingulodinium polyedra, Pyrocystis lunula, Pyrocystis fusiformis]
Thermal stability: 20-40 °C (at 20°C the luciferase is progressively inactivated after a 4 h incubation time at each pH, about 50% residual activity is observed at 30°C, the enzyme appears completely inactive at 40°C and pH 7.9 and shows about 10% residual activity at 40°C and pH 6.7) [Lingulodinium polyedra, Pyrocystis lunula, Pyrocystis fusiformis]
Organic solvents: guanidine-HCl (at 18 and 5°C guanidine-HCl in the concentration range from 2-6 M, denatures irreversibly the luciferase. Luciferin does not protect the luciferase against denaturation by this agent) [Lingulodinium polyedra, Pyrocystis lunula]; guanidine-HCl (at 18°C and 5°C guanidine-HCl in the concentration range from 2-6 M, denatures irreversibly the luciferase. Luciferin does not protect the luciferase against denaturation by this agent) [Pyrocystis fusiformis]; urea (at 18 and 5°C urea in the concentration range from 2-8 M, denatures irreversibly the luciferase. Luciferin does not protect the luciferase against denaturation by this agent) [Lingulodinium polyedra, Pyrocystis lunula]; urea (at 18°C and 5°C urea in the concentration range from 2-8 M, denatures irreversibly the luciferase. Luciferin does not protect the luciferase against denaturation by this agent) [Pyrocystis fusiformis]
Purification: ammonium sulfate precipitation, Chelex column chromatography, hydroxylapatite column chromatography, and Ultrogel gel filtration [Lingulodinium polyedra, Pyrocystis lunula, Pyrocystis fusiformis]

Li, L.; Liu, L.; Hong, R.; Robertson, D.; Hastings, J.W. N-terminal intramolecularly conserved histidines of three domains in Gonyaulax luciferase are responsible for loss of activity in the alkaline region (2001), Biochemistry, 40, 1844-1849.
Organisms: Lingulodinium polyedra
Protein: formerly Gonyaulax polyedra
Substrates and products: dinoflagellate luciferin + O2 -> oxidized dinoflagellate luciferin + H2O + hv
Variants: for each luciferase domain (D1, D2, D3) the removal of approximately 50 N-terminal amino acids results in an increase in the ratio of luciferase activity at pH 8.0 relative to that at pH 6.3. At pH 8.0, peptides D1167-486, D2535-897, and D3927-1241, lacking the first 55, 47, and 62 amino acids of their N-termini retain about 40%, 50%, and 70% of the pH 6.3 luciferase activity, respectively
pH optimum: 6.3 (full-length native enzyme)
pH stability: 8 (the activity of the full-length native enzyme drops to near zero at pH 8.0, the activity of domain fragments also peaks at pH 6.3 but remains high at 8.0)
Cloning: the three intramolecularly homologous domains are separately cloned and expressed in Escherichia coli JM109 cells as fusion proteins
Purification: glutathione-Sepharose column chromatography

Bae, Y.M.; Hastings, J.W. Cloning, sequencing and expression of dinoflagellate luciferase DNA from a marine alga, Gonyaulax polyedra (1994), Biochim. Biophys. Acta, 1219, 449-456.
Organisms: Lingulodinium polyedra, Lingulodinium polyedra GP70
Protein: O77206 (formerly Gonyaulax polyedra) [Lingulodinium polyedra, Lingulodinium polyedra GP70]
Natural substrates and products: dinoflagellate luciferin + O2 -> oxidized dinoflagellate luciferin + H2O + hv [Lingulodinium polyedra, Lingulodinium polyedra GP70]
Expression: up-regulated (dinoflagellate luciferase activity is highest during the early night phase) [Lingulodinium polyedra]
Molecular weight: 130000 Da (gel filtration) [Lingulodinium polyedra]
Cloning: expressed in Escherichia coli XLl-blue cells [Lingulodinium polyedra]
Names used: LCF [Lingulodinium polyedra]

Suzuki, C.; Nakajima, Y.; Akimoto, H.; Wu, C.; Ohmiya, Y. A new additional reporter enzyme, dinoflagellate luciferase, for monitoring of gene expression in mammalian cells (2005), Gene, 344, 61-66.
Organisms: Pyrocystis lunula
Substrates and products: dinoflagellate luciferin + O2 -> oxidized dinoflagellate luciferin + H2O + hv
pH optimum: 5.5
Cloning: expressed in NIH-3T3, A-549, and COS-7 cells
Application: biotechnology (the dinoflagellate luciferase gene is an efficient marker of gene expression in mammalian cells)

Dunlap, J.C.; Hastings, J.W. The biological clock in Gonyaulax controls luciferase activity by regulating turnover (1981), J. Biol. Chem., 256, 10509-10518.
Organisms: Lingulodinium polyedra, Lingulodinium polyedra 70
Protein: formerly Gonyaulax polyedra [Lingulodinium polyedra, Lingulodinium polyedra 70]
Substrates and products: dinoflagellate luciferin + O2 -> oxidized dinoflagellate luciferin + H2O + hv [Lingulodinium polyedra, Lingulodinium polyedra 70]
Metals and ions: luciferase is not a Mn2+, Mg2+ , or Ca2+ metalloprotein [Lingulodinium polyedra]
KM: 0.0025 mM for dinoflagellate luciferin (in 0.2 M sodium phosphate, 0.25 mM EDTA, 0.1 mg/ml of bovine serum albumin at pH 6.3, temperature not specified in the publication) [Lingulodinium polyedra]
Expression: up-regulated (luciferase activity in cell-free extracts of Gonyaulax polyedm undergoes a cyclic daily change such that activities of extracts made in the middle of the night phase may be 10 times greater than in extracts of day phase cells. The circadian rhythm of luciferase activity is a result of biological clock-controlled synthesis and/or degradation of the luciferase polypeptide) [Lingulodinium polyedra]
Subunits: homotrimer (3 * 130000, SDS-PAGE) [Lingulodinium polyedra]
Molecular weight: 130000 Da (3 * 130000, SDS-PAGE) [Lingulodinium polyedra]; 420000 Da (gel filtration) [Lingulodinium polyedra]
Purification: ammonium sulfate precipitation [Lingulodinium polyedra]

Morse, D.; Pappenheimer, A.M., Jr.; Hastings, J.W. Role of a luciferin-binding protein in the circadian bioluminescent reaction of Gonyaulax polyedra (1989), J. Biol. Chem., 264, 11822-11826.
Organisms: Lingulodinium polyedra
Protein: formerly Gonyaulax polyedra
Substrates and products: dinoflagellate luciferin + O2 => oxidized dinoflagellate luciferin + H2O + hv
Function: physiological function (in Lingulodinium polyedrum, three components are involved in luminescence: the enzyme luciferase, the substrate luciferin, and a luciferin-binding protein which protects luciferin from autoxidation)
Purification: ammonium sulfate precipitation and DEAE-Bio-Gel A column chromatography

Nicolas, M.T.; Nicolas, G.; Johnson, C.H.; Bassot, J.M.; Hastings, J.W. Characterization of the bioluminescent organelles in Gonyaulax polyedra (dinoflagellates) after fast-freeze fixation and antiluciferase immunogold staining (1987), J. Cell Biol., 105, 723-735.
Organisms: Lingulodinium polyedra, Lingulodinium polyedra 70
Protein: formerly Gonyaulax polyedra [Lingulodinium polyedra, Lingulodinium polyedra 70]
Natural substrates and products: dinoflagellate luciferin + O2 -> ? [Lingulodinium polyedra, Lingulodinium polyedra 70]
Substrates and products: dinoflagellate luciferin + O2 -> oxidized dinoflagellate luciferin + H2O + hv [Lingulodinium polyedra, Lingulodinium polyedra 70]
Localisation: cytoplasm (cytoplasmic dense bodies with a finely vermiculate texture) [Lingulodinium polyedra]; scintillon [Lingulodinium polyedra]; trichocyst (the space between the crystalline shaft and the sheaths of mature trichocysts) [Lingulodinium polyedra]

Nicolas, M.T.; Sweeney, B.M.; Hastings, J.W. The ultrastructural localization of luciferase in three bioluminescent dinoflagellates, two species of Pyrocystis, and Noctiluca, using anti-luciferase and immunogold labelling (1987), J. Cell Sci., 87, 189-196.
Organisms: no activity in Cachonina illdefina, Noctiluca scintillans, Pyrocystis fusiformis, Pyrocystis noctiluca
Substrates and products: dinoflagellate luciferin + O2 -> oxidized dinoflagellate luciferin + H2O + hv [Pyrocystis fusiformis, Pyrocystis noctiluca, Noctiluca scintillans]
Localisation: mucocyst [Pyrocystis fusiformis, Pyrocystis noctiluca, Noctiluca scintillans]; vesicle (dense vesicles in the peripheral cytoplasm) [Pyrocystis fusiformis, Pyrocystis noctiluca, Noctiluca scintillans]

Li, L. Gonyaulax luciferase: gene structure, protein expression, and purification from recombinant sources (2000), Methods Enzymol., 305, 249-258.
Organisms: Lingulodinium polyedra
Protein: formerly Gonyaulax polyedra
Substrates and products: dinoflagellate luciferin + O2 -> oxidized dinoflagellate luciferin + H2O + hv
Localisation: scintillon
Molecular weight: 75000 Da (GST-LCF fusion protein, SDS-PAGE); 137000 Da (full-length enzyme, calculated from amino acid sequence); 161000 Da (full-length enzyme, SDS-PAGE)
Cloning: expressed in Escherichia coli JM 109 cells
Purification: glutathione-Sepharose column chromatography
Names used: LCF

Morse, D.; Mittag, M. Dinoflagellate luciferin-binding protein (2000), Methods Enzymol., 305, 258-276.
Organisms: Lingulodinium polyedra
Protein: formerly Gonyaulax polyedra
Substrates and products: dinoflagellate luciferin + O2 => oxidized dinoflagellate luciferin + H2O + hv
Localisation: scintillon
pH optimum: 6.3
pH stability: 7.5 (LCF is inactive at pH 7.5)
Purification: DEAE column chromatography
Names used: LCF

Suzuki-Ogoh, C.; Wu, C.; Ohmiya, Y. C-terminal region of the active domain enhances enzymatic activity in dinoflagellate luciferase (2008), Photochem. Photobiol. Sci., 7, 208-211.
Organisms: Lingulodinium polyedra
Protein: formerly known as Gonyaulax polyedra
Natural substrates and products: dinoflagellate luciferin + O2 -> ?
Substrates and products: dinoflagellate luciferin + O2 -> oxidized dinoflagellate luciferin + H2O + hv
Variants: deletion mutants for N-terminal region of domain 3 of the luciferase show above 20% of wild type activity, the activities of C-terminal deleted mutants decrease drastically to below 1% of wild type
Subunits: homotrimer (2 * 42000, SDS-PAGE)
Molecular weight: 42000 Da (2 * 42000, SDS-PAGE)
pH optimum: 6 (the optimum pH of Lingulodinium polyedrum luciferase and for each of its domains is approximately 6.0); 6.5 (Lingulodinium polyedrum luciferase domain 3)
Cloning: deletion mutants for N- or C-terminal regions of domain 3 of the luciferase are expressed in Escherichia coli BL21(DE3) cells
Purification: Ni-NTA column chromatography

Liu, L.; Wilson, T.; Hastings, J.W. Molecular evolution of dinoflagellate luciferases, enzymes with three catalytic domains in a single polypeptide (2004), Proc. Natl. Acad. Sci. USA, 101, 16555-16560.
Organisms: Lingulodinium polyedra
Protein: formerly Gonyaulax polyedra
Natural substrates and products: dinoflagellate luciferin + O2 -> oxidized dinoflagellate luciferin + H2O + hv
Names used: LCF

Schultz, L.W.; Liu, L.; Cegielski, M.; Hastings, J.W. Crystal structure of a pH-regulated luciferase catalyzing the bioluminescent oxidation of an open tetrapyrrole (2005), Proc. Natl. Acad. Sci. USA, 102, 1378-1383.
Organisms: Lingulodinium polyedra
Protein: O77206
Natural substrates and products: each of the three domains of Lingulodinium polyedrum luciferase encodes an active luciferase that catalyzes the oxidation of a chlorophyll-derived open tetrapyrrole (dinoflagellate luciferin) to produce blue light
Substrates and products: dinoflagellate luciferin + O2 -> oxidized dinoflagellate luciferin + H2O + hv
Crystal structure: Lingulodinium polyedrum luciferase domain 3, vapor diffusion method, using 18-20% (w/v) polyethylene glycol 2000 methyl ether and 100 mM (2-hydroxyethyl)piperazine-N-(3-propanesulfonic acid) (pH 8.0)
Cloning: histidine-tagged Lingulodinium polyedrum luciferase domain 3 is expressed in Escherichia coli BL21(DE3) cells
Purification: nickel metal chelate column chromatography

Liu, L.; Hastings, J.W. Two different domains of the luciferase gene in the heterotrophic dinoflagellate Noctiluca scintillans occur as two separate genes in photosynthetic species (2007), Proc. Natl. Acad. Sci. USA, 104, 696-701.
Organisms: Noctiluca scintillans
Substrates and products: dinoflagellate luciferin + O2 -> oxidized dinoflagellate luciferin + H2O + hv
Molecular weight: 100000 Da (about 100000 Da, native protein, SDS-PAGE)
Cloning: expressed in Escherichia coli strain M15 and in Sf21 insect cells
Purification: Ni-NTA resin column chromatography

Valiadi, M.; Painter, S.C.; Allen, J.T.; Balch, W.M.; Iglesias-Rodriguez, M.D. Molecular detection of bioluminescent dinoflagellates in surface waters of the Patagonian shelf during early austral summer 2008 (2014), PLoS ONE, 9, e98849 .
Organisms: uncultured dinoflagellate
Protein: bioluminescent dinoflagellates isolated from the Patagonian Shelf region surface water
Natural substrates and products: dinoflagellate luciferin + O2 -> oxidized dinoflagellate luciferin + H2O + hnu
Cloning: DNA and amino acid sequence determination and analysis of diverse samples
Names used: luciferase

Donnan, P.; Ngo, P.; Mansoorabadi, S. Constant pH accelerated molecular dynamics investigation of the pH regulation mechanism of Dinoflagellate luciferase (2018), Biochemistry, 57, 295-299 .
Organisms: Lingulodinium polyedra
Protein: O77206
Natural substrates and products: dinoflagellate luciferin + O2 -> oxidized dinoflagellate luciferin + H2O + hv
pH optimum: 6 (constant pH accelerated molecular dynamics (CpHaMD) is applied to investigate the conformational changes associated with the activation of the enzyme (LCF) upon acidification. The protonation of several residues, including the previously identifies intramolecularly conserved histidines and the H1064/H1065 dyad, correlates with a large scale conformational change in which the N-terminal domain reorganizes to allow the substrate access to the active site)
Names used: LCF

Kamerlin, N.; Delcey, M.G.; Lindh, R. Unravelling the mechanism of pH-regulation in dinoflagellate luciferase (2020), Int. J. Biol. Macromol., 164, 2671-2680 .
Organisms: Lingulodinium polyedra
Protein: O77206
Natural substrates and products: dinoflagellate luciferin + O2 -> oxidized dinoflagellate luciferin + H2O + hv
pH optimum: the oxidation of luciferin by Dinoflagellates luciferase only takes place at low pH. Computational tools are used to predict the open structure of the luciferase in Lingulodinium polyedra and to decipher the nature of the opening mechanism. Through accelerated molecular dynamics simulations, it is demonstrated that the closed-open conformational change likely takes place via a tilt of the pH-regulatory helix-loop-helix domain. It is proposed that the molecular basis for the transition is electrostatic repulsion between histidine-cation pairs, which destabilizes the closed conformation at low pH